# FBXL15 (F-box and leucine rich repeat protein 15)

Organism: Homo sapiens
Source: UbiBrowser, known E3 ligase substrates

E3 family: F-box

Substrates (3):
- SMURF1 (SMAD specific E3 ubiquitin protein ligase 1): PMID 21572392
- WWP2 (WW domain containing E3 ubiquitin protein ligase 2): PMID 22199232
- SMURF2 (SMAD specific E3 ubiquitin protein ligase 2): PMID 22199232
